Focal nonepidermolytic palmoplantar keratoderma
KEGG disease H02263
Category: Congenital malformation

Focal nonepidermolytic palmoplantar keratoderma (FNEPPK) is a genetically heterogeneous phenotype characterized by the presence, on the palms and soles, of circumscribed calluses. These can be painful. It has been reported that mutations in keratin 16 (KRT16) and TRPV3 gene cause FNEPPK. Both of them are inherited in an autosomal dominant manner.

## Genes
* (FNEPPK1) KRT16 (keratin 16)
* (FNEPPK2) TRPV3 (transient receptor potential cation channel subfamily V member 3)

## Parent group
* Non-epidermolytic palmoplantar keratoderma
* Palmoplantar keratoderma

## Classification
* Human diseases in ICD-11 classification > 14 Diseases of the skin > Genetic or developmental disorders affecting the skin > EC20  Genetic disorders of keratinisation

## Cross-references
* ICD-11: EC20.31
* OMIM: 613000 616400

## References
* He Y et al. A gain-of-function mutation in TRPV3 causes focal palmoplantar keratoderma in a Chinese family. J Invest Dermatol 135:907-909 (2015) doi:10.1038/jid.2014.429
* Smith FJ et al. Novel keratin 16 mutations and protein expression studies in pachyonychia congenita type 1 and focal palmoplantar keratoderma. Exp Dermatol 9:170-7 (2000) doi:10.1034/j.1600-0625.2000.009003170.x
* Shamsher MK et al. Novel mutations in keratin 16 gene underly focal non-epidermolytic palmoplantar keratoderma (NEPPK) in two families. Hum Mol Genet 4:1875-81 (1995) PMID:8595410
